Caption: The diagrams at the corners depict chemical structures of four species alongside their corresponding STM topographic maps. The four bromines on TPP-Br4 are color-coded and labeled as 1 (orange), 2 (red), 3 (blue), and 4 (green), respectively. The central diagram illustrates four distinct stepwise bond-dissociation pathways: ortho (1 → 2 → 3 → 4), para (1 → 3 → 2 → 4), ortho* (1 → 4 → 3 → 2), and ortho-Z (1 → 2 → 4 → 3), by which the molecule is converted through radical intermediates to the fully debrominated tetraradical TPP4*. All imaging, site selection, and reaction parameters (bias and setpoint current) are autonomously determined and executed by the AI agent. Scale bar: 1 nm. All images share the same scale bar
Paper: Deep learning drives autonomous molecular reactions with single-bond selectivity in tetra-brominated porphyrins on Au(111). Zhiwen Zhu, et al. Nat Commun. 2026;17(NA). PMC12979602, F1
Pathway figure: AI-driven autonomous bond-selective reaction
